HSPE1-MOB4 (Homo sapiens): relations recorded in Comparative Toxicogenomics Database

HSPE1-MOB4 is affected by S-(1,2-dichlorovinyl)-L-cysteine [PMID 35811015]; acrolein [PMID 32699268]; acrylamide [PMID 32763439]; aflatoxin M1 [PMID 30928695]; alpha-pinene [PMID 32699268]; cadmium sulfate [PMID 21783983]; ivermectin [PMID 32959892]; lipopolysaccharide [PMID 35811015]; ozone [PMID 32699268]; sodium arsenite [PMID 28595984]; urethane [PMID 28818685]; volatile organic compound [PMID 32699268].